Mercury (part 2 of 2)
Mus musculus, Comparative Toxicogenomics Database, MeSH D008628

- Mercury promotes the reaction [Tetrachlorodibenzodioxin results in increased expression of NQO1 protein] (PMID 22579925)
- Mercury results in increased expression of and results in increased activity of NQO1 protein (PMID 22579925)
- prolinedithiocarbamate promotes the reaction [Mercury results in increased expression of NQO1 protein] (PMID 18752316)
- pyrazolanthrone inhibits the reaction [Mercury results in increased expression of NQO1 mRNA] (PMID 18752316)
- pyrazolanthrone inhibits the reaction [Mercury results in increased expression of NQO1 protein] (PMID 18752316)
- Tetradecanoylphorbol Acetate inhibits the reaction [Mercury results in increased expression of NQO1 mRNA] (PMID 18752316)
- Tetradecanoylphorbol Acetate inhibits the reaction [Mercury results in increased expression of NQO1 protein] (PMID 18752316)
- U 0126 promotes the reaction [Mercury results in increased expression of NQO1 mRNA] (PMID 18752316)
- U 0126 promotes the reaction [Mercury results in increased expression of NQO1 protein] (PMID 18752316)
- [Cadmium co-treated with Arsenic co-treated with Mercury co-treated with Diclofenac co-treated with flumequine] results in increased expression of PFKL mRNA (PMID 38945390)
- Sodium Selenite inhibits the reaction [[Cadmium co-treated with Arsenic co-treated with Mercury co-treated with Diclofenac co-treated with flumequine] results in increased expression of PFKL mRNA] (PMID 38945390)
- [Cadmium co-treated with Arsenic co-treated with Mercury co-treated with Diclofenac co-treated with flumequine] results in decreased expression of PKLR mRNA (PMID 38945390)
- Sodium Selenite promotes the reaction [[Cadmium co-treated with Arsenic co-treated with Mercury co-treated with Diclofenac co-treated with flumequine] results in decreased expression of PKLR mRNA] (PMID 38945390)
- PPRC1 protein affects the susceptibility to Mercury (PMID 26942574)
- [Copper co-treated with Lead co-treated with Cadmium co-treated with Zinc co-treated with Mercury co-treated with Chromium co-treated with Manganese co-treated with Nickel] results in increased expression of RELA protein (PMID 28035397)
- [Mercuric Chloride results in increased abundance of Mercury] which results in increased expression of RSAD2 mRNA (PMID 28453771)
- SLC11A2 results in increased uptake of Mercury (PMID 25772431)
- Mercury inhibits the reaction [SLC39A8 protein results in increased uptake of Cadmium] (PMID 16638970)
- [Cadmium co-treated with Arsenic co-treated with Mercury co-treated with Diclofenac co-treated with flumequine] results in decreased expression of SLCO1A1 mRNA (PMID 38945390)
- [Sodium Selenite co-treated with Cadmium co-treated with Arsenic co-treated with Mercury co-treated with Diclofenac co-treated with flumequine] results in decreased expression of SLCO1A1 mRNA (PMID 38945390)
- [Cadmium co-treated with Arsenic co-treated with Mercury co-treated with Diclofenac co-treated with flumequine] results in decreased expression of SOD1 mRNA (PMID 38945390)
- Sodium Selenite promotes the reaction [[Cadmium co-treated with Arsenic co-treated with Mercury co-treated with Diclofenac co-treated with flumequine] results in decreased expression of SOD1 mRNA] (PMID 38945390)
- [Cadmium co-treated with Arsenic co-treated with Mercury co-treated with Diclofenac co-treated with flumequine] results in increased expression of SREBF2 mRNA (PMID 38945390)
- Sodium Selenite inhibits the reaction [[Cadmium co-treated with Arsenic co-treated with Mercury co-treated with Diclofenac co-treated with flumequine] results in increased expression of SREBF2 mRNA] (PMID 38945390)
- [methylmercuric chloride results in increased abundance of Mercury] which affects the localization of TARDBP protein (PMID 30371865)
- [Mercuric Chloride results in increased abundance of Mercury] which results in increased expression of TNF mRNA (PMID 28453771)
- N-(3-propylcarbamoyloxirane-2-carbonyl)-isoleucyl-proline inhibits the reaction [Mercury results in increased expression of TNF mRNA] (PMID 25237059)

Effects on cell and tissue processes:
- [Cadmium co-treated with Mercury] results in increased adipose tissue development, in Abdomen (PMID 30629257)
- [Copper co-treated with Lead co-treated with Cadmium co-treated with Zinc co-treated with Mercury co-treated with Chromium co-treated with Manganese co-treated with Nickel] results in increased apoptotic process, in Epidermis, Cell Line (PMID 28035397)
- Mercury results in increased apoptotic process, in Testis (PMID 29549816)
- [Mercuric Chloride results in increased abundance of Mercury] which affects ATP metabolic process, in Insulin-Secreting Cells, Cells, Cultured (PMID 33038468)
- [[Mercuric Chloride results in increased abundance of Mercury] which affects ATP metabolic process] which results in decreased abundance of Adenosine Triphosphate, in Insulin-Secreting Cells, Cells, Cultured (PMID 33038468)
- [Cadmium co-treated with Arsenic co-treated with Mercury co-treated with Diclofenac co-treated with flumequine] affects bile acid metabolic process, in Plasma (PMID 38945390)
- [Cadmium co-treated with Arsenic co-treated with Mercury co-treated with Diclofenac co-treated with flumequine] affects bile acid metabolic process, in Liver (PMID 38945390)
- [[Cadmium co-treated with Arsenic co-treated with Mercury co-treated with Diclofenac co-treated with flumequine] affects bile acid metabolic process] which results in decreased abundance of Bile Acids and Salts, in Plasma (PMID 38945390)
- [[Cadmium co-treated with Arsenic co-treated with Mercury co-treated with Diclofenac co-treated with flumequine] affects bile acid metabolic process] which results in increased abundance of Bile Acids and Salts, in Liver (PMID 38945390)
- Sodium Selenite inhibits the reaction [[[Cadmium co-treated with Arsenic co-treated with Mercury co-treated with Diclofenac co-treated with flumequine] affects bile acid metabolic process] which results in decreased abundance of Bile Acids and Salts], in Plasma (PMID 38945390)
- Sodium Selenite inhibits the reaction [[[Cadmium co-treated with Arsenic co-treated with Mercury co-treated with Diclofenac co-treated with flumequine] affects bile acid metabolic process] which results in increased abundance of Bile Acids and Salts], in Liver (PMID 38945390)
- [Copper co-treated with Lead co-treated with Cadmium co-treated with Zinc co-treated with Mercury co-treated with Chromium co-treated with Manganese co-treated with Nickel] results in decreased cellular metabolic process, in Epidermis, Cell Line (PMID 28035397)
- [Mercuric Chloride results in increased abundance of Mercury] which results in decreased cellular respiration, in Insulin-Secreting Cells, Cells, Cultured (PMID 33038468)
- [benzyloxycarbonylleucyl-leucyl-leucine aldehyde affects cellular response to mercury ion] which results in decreased abundance of Mercury, in Embryo, Mammalian, Fibroblasts, Cell Line, Transformed, Intracellular Space (PMID 37258240)
- [Cadmium co-treated with Arsenic co-treated with Mercury co-treated with Diclofenac co-treated with flumequine] affects cholesterol metabolic process, in Liver (PMID 38945390)
- [[Cadmium co-treated with Arsenic co-treated with Mercury co-treated with Diclofenac co-treated with flumequine] affects cholesterol metabolic process] which results in increased abundance of Cholesterol, in Liver (PMID 38945390)
- [Cadmium co-treated with Arsenic co-treated with Mercury co-treated with Diclofenac co-treated with flumequine] affects creatinine metabolic process, in Plasma (PMID 38945390)
- [[Cadmium co-treated with Arsenic co-treated with Mercury co-treated with Diclofenac co-treated with flumequine] affects creatinine metabolic process] which results in increased abundance of Creatinine, in Plasma (PMID 38945390)
- Sodium Selenite inhibits the reaction [[[Cadmium co-treated with Arsenic co-treated with Mercury co-treated with Diclofenac co-treated with flumequine] affects creatinine metabolic process] which results in increased abundance of Creatinine], in Plasma (PMID 38945390)
- [Mercuric Chloride results in increased abundance of Mercury] which results in decreased cytochrome-c oxidase activity, in Insulin-Secreting Cells, Cells, Cultured, Mitochondria (PMID 33038468)
- Mercury results in increased detection of oxidative stress, in Intestine, Small (PMID 37137463)
- Mercury results in increased detection of oxidative stress, in Colon (PMID 37137463)
- [Mercury results in increased detection of oxidative stress] which results in decreased abundance of Glutathione, in Colon (PMID 37137463)
- [Mercury results in increased detection of oxidative stress] which results in increased abundance of Glutathione, in Intestine, Small (PMID 37137463)
- [Mercury results in increased detection of oxidative stress] which results in increased abundance of Malondialdehyde, in Intestine, Small (PMID 37137463)
- [Mercury results in increased detection of oxidative stress] which results in increased abundance of Malondialdehyde, in Colon (PMID 37137463)
- [Cadmium co-treated with Mercury] affects glucose homeostasis, in Blood (PMID 30629257)
- [Cadmium co-treated with Arsenic co-treated with Mercury co-treated with Diclofenac co-treated with flumequine] affects glucose metabolic process, in Plasma (PMID 38945390)
- [[Cadmium co-treated with Arsenic co-treated with Mercury co-treated with Diclofenac co-treated with flumequine] affects glucose metabolic process] which results in decreased abundance of Glucose, in Plasma (PMID 38945390)
- Sodium Selenite inhibits the reaction [[[Cadmium co-treated with Arsenic co-treated with Mercury co-treated with Diclofenac co-treated with flumequine] affects glucose metabolic process] which results in decreased abundance of Glucose], in Plasma (PMID 38945390)
- Mercury results in decreased glutathione biosynthetic process, in Brain (PMID 23742082)
- Mercury results in decreased glutathione biosynthetic process, in Lung (PMID 23742082)
- Salicylic Acid inhibits the reaction [Mercury results in decreased glutathione biosynthetic process], in Brain (PMID 23742082)
- Salicylic Acid inhibits the reaction [Mercury results in decreased glutathione biosynthetic process], in Lung (PMID 23742082)
- [Cadmium co-treated with Arsenic co-treated with Mercury co-treated with Diclofenac co-treated with flumequine] results in decreased glutathione peroxidase activity, in Liver (PMID 38945390)
- Mercury results in decreased glutathione peroxidase activity, in Lung (PMID 23742082)
- Mercury results in decreased glutathione peroxidase activity, in Brain (PMID 23742082)
- Salicylic Acid inhibits the reaction [Mercury results in decreased glutathione peroxidase activity], in Lung (PMID 23742082)
- Salicylic Acid inhibits the reaction [Mercury results in decreased glutathione peroxidase activity], in Brain (PMID 23742082)
- [Sodium Selenite co-treated with Cadmium co-treated with Arsenic co-treated with Mercury co-treated with Diclofenac co-treated with flumequine] results in decreased glutathione peroxidase activity, in Liver (PMID 38945390)
- [Cadmium co-treated with Arsenic co-treated with Mercury co-treated with Diclofenac co-treated with flumequine] affects glycogen metabolic process, in Liver (PMID 38945390)
- [[Cadmium co-treated with Arsenic co-treated with Mercury co-treated with Diclofenac co-treated with flumequine] affects glycogen metabolic process] which results in decreased abundance of Glycogen, in Liver (PMID 38945390)
- Sodium Selenite inhibits the reaction [[[Cadmium co-treated with Arsenic co-treated with Mercury co-treated with Diclofenac co-treated with flumequine] affects glycogen metabolic process] which results in decreased abundance of Glycogen], in Liver (PMID 38945390)
- [Cadmium co-treated with Arsenic co-treated with Mercury co-treated with Diclofenac co-treated with flumequine] affects hemopoiesis, in Bone Marrow (PMID 38945390)
- Mercury results in increased hydrogen peroxide biosynthetic process, in Lung (PMID 23742082)
- Mercury results in increased hydrogen peroxide biosynthetic process, in Brain (PMID 23742082)
- Salicylic Acid inhibits the reaction [Mercury results in increased hydrogen peroxide biosynthetic process], in Lung (PMID 23742082)
- Salicylic Acid inhibits the reaction [Mercury results in increased hydrogen peroxide biosynthetic process], in Brain (PMID 23742082)
- Mercury affects immune complex formation (PMID 8513597, 9693280)
- [Cadmium co-treated with Mercury] results in increased kidney development, in Kidney (PMID 30629257)
- [Mercuric Chloride results in increased abundance of Mercury] which affects lactate metabolic process, in Insulin-Secreting Cells, Cells, Cultured (PMID 33038468)
- [[Mercuric Chloride results in increased abundance of Mercury] which affects lactate metabolic process] which results in increased abundance of Lactic Acid, in Insulin-Secreting Cells, Cells, Cultured (PMID 33038468)
- [Cadmium co-treated with Arsenic co-treated with Mercury co-treated with Diclofenac co-treated with flumequine] affects lactose metabolic process, in Plasma (PMID 38945390)
- [[Cadmium co-treated with Arsenic co-treated with Mercury co-treated with Diclofenac co-treated with flumequine] affects lactose metabolic process] which results in increased abundance of Lactose, in Plasma (PMID 38945390)
- Sodium Selenite inhibits the reaction [[[Cadmium co-treated with Arsenic co-treated with Mercury co-treated with Diclofenac co-treated with flumequine] affects lactose metabolic process] which results in increased abundance of Lactose], in Plasma (PMID 38945390)
- [Cadmium co-treated with Arsenic co-treated with Mercury co-treated with Diclofenac co-treated with flumequine] results in increased leukocyte migration involved in inflammatory response, in Liver, Capillaries (PMID 38945390)
- Sodium Selenite inhibits the reaction [[Cadmium co-treated with Arsenic co-treated with Mercury co-treated with Diclofenac co-treated with flumequine] results in increased leukocyte migration involved in inflammatory response], in Liver, Capillaries (PMID 38945390)
- Mercury results in increased lipid catabolic process, in Brain (PMID 23742082)
- Mercury results in increased lipid catabolic process, in Lung (PMID 23742082)
- Salicylic Acid inhibits the reaction [Mercury results in increased lipid catabolic process], in Brain (PMID 23742082)
- Salicylic Acid inhibits the reaction [Mercury results in increased lipid catabolic process], in Lung (PMID 23742082)
- [Cadmium co-treated with Arsenic co-treated with Mercury co-treated with Diclofenac co-treated with flumequine] affects lipid oxidation, in Liver (PMID 38945390)
- [[Cadmium co-treated with Arsenic co-treated with Mercury co-treated with Diclofenac co-treated with flumequine] affects lipid oxidation] which results in decreased abundance of Malondialdehyde, in Liver (PMID 38945390)
- Mercury results in increased lipid oxidation, in Intestine, Small (PMID 37137463)
- Mercury results in increased lipid oxidation, in Colon (PMID 37137463)
- [Mercury results in increased lipid oxidation] which results in increased abundance of Malondialdehyde, in Intestine, Small (PMID 37137463)
- [Mercury results in increased lipid oxidation] which results in increased abundance of Malondialdehyde, in Colon (PMID 37137463)
- Sodium Selenite inhibits the reaction [[[Cadmium co-treated with Arsenic co-treated with Mercury co-treated with Diclofenac co-treated with flumequine] affects lipid oxidation] which results in decreased abundance of Malondialdehyde], in Liver (PMID 38945390)
- [APOE protein affects mercury ion transport] which results in decreased uptake of Mercury, in Hair (PMID 34670124)
- Mercury results in increased mercury ion transport, in Kidney Tubules, Proximal (PMID 25145654)
- [Mercuric Chloride results in increased abundance of Mercury] which affects mitochondrial membrane, in Insulin-Secreting Cells, Cells, Cultured, Mitochondrial Membranes (PMID 33038468)
- [[Mercuric Chloride results in increased abundance of Mercury] which affects mitochondrial membrane] which results in decreased abundance of Arachidonic Acid, in Insulin-Secreting Cells, Cells, Cultured, Mitochondrial Membranes (PMID 33038468)
- [[Mercuric Chloride results in increased abundance of Mercury] which affects mitochondrial membrane] which results in decreased abundance of stearic acid, in Insulin-Secreting Cells, Cells, Cultured, Mitochondrial Membranes (PMID 33038468)
- [[Mercuric Chloride results in increased abundance of Mercury] which affects mitochondrial membrane] which results in increased abundance of Docosahexaenoic Acids, in Insulin-Secreting Cells, Cells, Cultured, Mitochondrial Membranes (PMID 33038468)
- [[Mercuric Chloride results in increased abundance of Mercury] which affects mitochondrial membrane] which results in increased abundance of Linoleic Acid, in Insulin-Secreting Cells, Cells, Cultured, Mitochondrial Membranes (PMID 33038468)
- [[Mercuric Chloride results in increased abundance of Mercury] which affects mitochondrial membrane] which results in increased abundance of palmitoleic acid, in Insulin-Secreting Cells, Cells, Cultured, Mitochondrial Membranes (PMID 33038468)
- [Mercuric Chloride results in increased abundance of Mercury] which affects mitochondrial membrane organization, in Insulin-Secreting Cells, Cells, Cultured, Mitochondrial Membranes (PMID 33038468)
- [[Mercuric Chloride results in increased abundance of Mercury] which affects mitochondrial membrane organization] which results in increased potassium ion transport, in Insulin-Secreting Cells, Cells, Cultured, Mitochondrial Membranes (PMID 33038468)
- [[Mercuric Chloride results in increased abundance of Mercury] which affects mitochondrial membrane organization] which results in increased proton transmembrane transport, in Insulin-Secreting Cells, Cells, Cultured, Mitochondrial Membranes (PMID 33038468)
- [Copper co-treated with Lead co-treated with Cadmium co-treated with Zinc co-treated with Mercury co-treated with Chromium co-treated with Manganese co-treated with Nickel] affects mitotic cell cycle process, in Epidermis, Cell Line (PMID 28035397)
- [[Copper co-treated with Lead co-treated with Cadmium co-treated with Zinc co-treated with Mercury co-treated with Chromium co-treated with Manganese co-treated with Nickel] affects mitotic cell cycle process] which results in decreased mitotic G1 phase, in Epidermis, Cell Line (PMID 28035397)
- [[Copper co-treated with Lead co-treated with Cadmium co-treated with Zinc co-treated with Mercury co-treated with Chromium co-treated with Manganese co-treated with Nickel] affects mitotic cell cycle process] which results in decreased mitotic G2 phase, in Epidermis, Cell Line (PMID 28035397)
- [[Copper co-treated with Lead co-treated with Cadmium co-treated with Zinc co-treated with Mercury co-treated with Chromium co-treated with Manganese co-treated with Nickel] affects mitotic cell cycle process] which results in increased mitotic S phase, in Epidermis, Cell Line (PMID 28035397)
- [Mercuric Chloride results in increased abundance of Mercury] which results in decreased NADH dehydrogenase (ubiquinone) activity, in Insulin-Secreting Cells, Cells, Cultured, Mitochondria (PMID 33038468)
- [Cadmium co-treated with Arsenic co-treated with Mercury co-treated with Diclofenac co-treated with flumequine] affects NADP metabolic process, in Liver (PMID 38945390)
- [[Cadmium co-treated with Arsenic co-treated with Mercury co-treated with Diclofenac co-treated with flumequine] affects NADP metabolic process] which results in increased abundance of NADP, in Liver (PMID 38945390)
- [Sodium Selenite co-treated with Cadmium co-treated with Arsenic co-treated with Mercury co-treated with Diclofenac co-treated with flumequine] affects NADP metabolic process, in Liver (PMID 38945390)
- [[Sodium Selenite co-treated with Cadmium co-treated with Arsenic co-treated with Mercury co-treated with Diclofenac co-treated with flumequine] affects NADP metabolic process] which results in increased abundance of NADP, in Liver (PMID 38945390)
- Mercury results in increased neutrophil migration, in Colon (PMID 37137463)
- [Mercury results in increased neutrophil migration] which results in increased expression of LTF protein, in Colon (PMID 37137463)
- Mercury results in increased positive regulation of CD4-positive, alpha-beta T cell activation, in CD4-Positive T-Lymphocytes (PMID 25237059)
- N-(3-propylcarbamoyloxirane-2-carbonyl)-isoleucyl-proline inhibits the reaction [Mercury results in increased positive regulation of CD4-positive, alpha-beta T cell activation], in CD4-Positive T-Lymphocytes (PMID 25237059)
- Mercury results in increased positive regulation of cytokine production involved in inflammatory response, in Skin (PMID 25237059)
- N-(3-propylcarbamoyloxirane-2-carbonyl)-isoleucyl-proline inhibits the reaction [Mercury results in increased positive regulation of cytokine production involved in inflammatory response], in Skin (PMID 25237059)
- Mercury affects positive regulation of immune response (PMID 9931279)
- Mercury results in increased positive regulation of immunoglobulin production, in Serum (PMID 25237059)
- N-(3-propylcarbamoyloxirane-2-carbonyl)-isoleucyl-proline inhibits the reaction [Mercury results in increased positive regulation of immunoglobulin production], in Serum (PMID 25237059)
- [Mercuric Chloride results in increased positive regulation of intestinal absorption] which results in increased uptake of Mercury, in Duodenum (PMID 31175882)
- [Mercuric Chloride results in increased positive regulation of intestinal absorption] which results in increased uptake of Mercury, in Ileum (PMID 31175882)
- [methylmercuric chloride results in increased positive regulation of intestinal absorption] which results in increased uptake of Mercury, in Duodenum (PMID 31175882)
- [methylmercuric chloride results in increased positive regulation of intestinal absorption] which results in increased uptake of Mercury, in Ileum (PMID 31175882)
- [Copper co-treated with Lead co-treated with Cadmium co-treated with Zinc co-treated with Mercury co-treated with Chromium co-treated with Manganese co-treated with Nickel] affects reactive oxygen species metabolic process, in Epidermis, Cell Line (PMID 28035397)
- [[Copper co-treated with Lead co-treated with Cadmium co-treated with Zinc co-treated with Mercury co-treated with Chromium co-treated with Manganese co-treated with Nickel] affects reactive oxygen species metabolic process] which results in increased abundance of Reactive Oxygen Species, in Epidermis, Cell Line (PMID 28035397)
- Mercury affects regulation of B cell receptor signaling pathway, in B-Lymphocytes, Cell Line (PMID 24440445)
- [Mercuric Chloride results in increased abundance of Mercury] which affects regulation of mitochondrial membrane potential, in Insulin-Secreting Cells, Cells, Cultured, Mitochondria (PMID 33038468)
- [Cadmium co-treated with Mercury] results in decreased response to glucose, in Blood (PMID 30629257)
- Mercury affects short-chain fatty acid metabolic process, in Feces (PMID 37137463)
- [Mercury affects short-chain fatty acid metabolic process] which results in decreased abundance of Acetic Acid, in Feces (PMID 37137463)
- [Mercury affects short-chain fatty acid metabolic process] which results in decreased abundance of propionic acid, in Feces (PMID 37137463)
- Mercury affects spermatogenesis, in Seminiferous Tubules, Spermatozoa (PMID 29549816)
- Mercury results in decreased sperm motility, in Testis, Spermatozoa (PMID 29549816)
- [Mercuric Chloride results in increased abundance of Mercury] which results in decreased succinate dehydrogenase (ubiquinone) activity, in Insulin-Secreting Cells, Cells, Cultured, Mitochondria (PMID 33038468)
- Mercury results in decreased superoxide dismutase activity, in Brain (PMID 23742082)
- Mercury results in decreased superoxide dismutase activity, in Lung (PMID 23742082)
- Salicylic Acid inhibits the reaction [Mercury results in decreased superoxide dismutase activity], in Brain (PMID 23742082)
- Salicylic Acid inhibits the reaction [Mercury results in decreased superoxide dismutase activity], in Lung (PMID 23742082)
- [Cadmium co-treated with Arsenic co-treated with Mercury co-treated with Diclofenac co-treated with flumequine] affects triglyceride metabolic process, in Plasma (PMID 38945390)
- [[Cadmium co-treated with Arsenic co-treated with Mercury co-treated with Diclofenac co-treated with flumequine] affects triglyceride metabolic process] which results in decreased abundance of Triglycerides, in Plasma (PMID 38945390)
- [Mercuric Chloride results in increased abundance of Mercury] which results in decreased ubiquinol-cytochrome-c reductase activity, in Insulin-Secreting Cells, Cells, Cultured, Mitochondria (PMID 33038468)
- [Cadmium co-treated with Arsenic co-treated with Mercury co-treated with Diclofenac co-treated with flumequine] affects urea metabolic process, in Plasma (PMID 38945390)
- [[Cadmium co-treated with Arsenic co-treated with Mercury co-treated with Diclofenac co-treated with flumequine] affects urea metabolic process] which results in increased abundance of Urea, in Plasma (PMID 38945390)
- Sodium Selenite inhibits the reaction [[[Cadmium co-treated with Arsenic co-treated with Mercury co-treated with Diclofenac co-treated with flumequine] affects urea metabolic process] which results in increased abundance of Urea], in Plasma (PMID 38945390)
